MNXR162302: PPM2 2

Reaction: 2-deoxy-alpha-D-ribose 1-phosphate = 2-deoxy-D-ribose 5-phosphate
Not balanced or not checked.
Compounds:
- 2-deoxy-alpha-D-ribose 1-phosphate (MNXM1092752; biggM:d2rib1p)
- 2-deoxy-D-ribose 5-phosphate (MNXM732594; chebi:62877), C5H9O7P, charge -2, SMILES O=P([O-])([O-])OC[C@H]1OC(O)C[C@@H]1O

The same reaction in each source database:
- BiGG PPM2_2 (PPM2 2): 2-Deoxy-D-ribose 5-phosphate + 2 H+ = 2-deoxy-alpha-D-ribose 1-phosphate
